Relations between molecules in a Homo sapiens pathway from KEGG.
Pathway Commons derived these pairs by rule from the database's reactions. Any PMIDs belong to those reactions, and may not test the pair.

AK3 catalyses a step that precedes the step catalysed by CTPS1, DCK, ENTPD3, NME5, NT5C, POLR3K, TUT4, UCK1.
CAD catalyses a step that precedes the step catalysed by DHODH [PMID 165196, 2565865, 6105839, 8619816, 9693067, 10727948 and 2 more].
CDA catalyses a step that precedes the step catalysed by CTPS1 [PMID 7923172, 8001985, 8422236, 14744791, 15087440]; PNP [PMID 6087295, 7923172, 8001985, 8422236, 9305963, 11278417 and 3 more]; TK1 [PMID 7923172, 8001985, 8422236, 9342341, 12535661, 14744791 and 2 more]; TK2 [PMID 7923172, 8001985, 8422236, 9342341, 9989599, 12535661 and 2 more]; TYMP [PMID 7284378, 7923172]; UCK1 [PMID 7923172, 8001985, 8422236, 8812458, 11306702, 12199906 and 2 more]; UPB1; UPP2 [PMID 6087295, 7488099, 7923172, 8001985, 8422236, 9305963 and 7 more].
CTPS1 catalyses a step that precedes the step catalysed by ENTPD3, POLR3K.
DHODH catalyses a step that precedes the step catalysed by CAD.
DPYD catalyses a step that precedes the step catalysed by DPYS [PMID 1512248, 8083224, 8221682, 8973361, 9718352, 14705962]; UPP2 [PMID 1512248, 6087295, 7488099, 8221682, 9305963, 11278417 and 2 more].
DPYS catalyses a step that precedes the step catalysed by DPYD; UPB1 [PMID 9718352, 10989446, 11508704, 15385443].
DTYMK catalyses a step that precedes the step catalysed by NME5 [PMID 8024690, 8967971, 10585400]; NT5C [PMID 4291247, 10899995].
DUT catalyses a step that precedes the step catalysed by TYMS [PMID 2656695, 8631816].
ENTPD3 catalyses a step that precedes the step catalysed by AK3, DTYMK, ENTPD5, PNP, PNPT1, TYMP, UCK1, UPP2; NT5C [PMID 692402, 6778226, 8955160, 9676430]; RRM1 [PMID 7592562].
ENTPD5 catalyses a step that precedes the step catalysed by NT5C [PMID 692402, 6778226, 8955160, 9676430].
ITPA catalyses a step that precedes the step catalysed by TYMS.
NME5 catalyses a step that precedes the step catalysed by AK3, POLA1, POLA2, POLD1, POLD2, POLD3, POLD4, POLE, POLE2, POLE3, POLE4, POLG, POLG2, PRIM1, PRIM2, REV3L; DTYMK [PMID 8967971, 10585400]; ENTPD3 [PMID 31912, 237878, 1968061, 3511062, 4380255, 8981046 and 3 more]; UCK1 [PMID 1527001, 7864626, 8509416, 10449533, 11108725, 17180682].
NT5C catalyses a step that precedes the step catalysed by CDA [PMID 7923172, 8001985, 8422236, 11133996, 14744791, 15087440]; UCK1; UPP2 [PMID 6087295, 9305963, 10899995, 11278417, 12849978].
NUDT2 catalyses a step that precedes the step catalysed by CTPS1, ENTPD3, NT5C, POLR3K, TUT4, UCK1.
PNP catalyses a step that precedes the step catalysed by DPYD [PMID 1512248, 6087295, 8221682, 9305963, 11278417, 12849978]; TYMP [PMID 718961, 6087295, 7028324, 9305963, 9693094, 11278417 and 2 more]; UPP2 [PMID 6087295, 7488099, 9030766, 9305963, 11278417, 12084455 and 3 more].
PNPT1 catalyses a step that precedes the step catalysed by AK3, ENTPD3, ENTPD5, RRM1.
Each of POLA1, POLA2, POLD1, POLD2, POLD3, POLD4, POLE, POLE2, POLE3, POLE4, POLG, POLG2, PRIM1, PRIM2, REV3L catalyses a step that precedes the step catalysed by ENTPD3, NME5, UCK1.
Each of POLR3K, TUT4 catalyses a step that precedes the step catalysed by CTPS1, ENTPD3, UCK1.
RRM1 catalyses a step that precedes the step catalysed by TXNRD1, TXNRD2, TXNRD3.
TK1 catalyses a step that precedes the step catalysed by DTYMK [PMID 3335503, 8024690]; TYMS [PMID 2243092, 2656695, 9342341, 12535661, 14967037, 15611477].
TK2 catalyses a step that precedes the step catalysed by DTYMK [PMID 8024690, 9989599]; TYMS [PMID 2243092, 2656695, 9342341, 9989599, 12535661, 14967037].
Each of TXNRD1, TXNRD2, TXNRD3 catalyses a step that precedes the step catalysed by RRM1.
TYMP catalyses a step that precedes the step catalysed by DPYD [PMID 718961, 1512248, 1590793, 7028324, 7284378, 8221682 and 2 more]; PNP [PMID 718961, 6087295, 7028324, 9305963, 9693094, 11278417 and 2 more]; UPP2 [PMID 718961, 6087295, 7028324, 9305963, 9693094, 11278417 and 1 more].
TYMS catalyses a step that precedes the step catalysed by DTYMK [PMID 2243092, 2656695, 8024690, 14967037]; NT5C [PMID 2243092, 4291247, 14967037].
UCK1 catalyses a step that precedes the step catalysed by AK3, DTYMK, ENTPD3, ENTPD5, NT5C, PNPT1, RRM1; NME5 [PMID 1527001, 7864626, 8509416, 10449533, 11108725, 17180682].
UMPS catalyses a step that precedes the step catalysed by NT5C.
UPB1 catalyses a step that precedes the step catalysed by CTPS1, DPYS.
UPP2 catalyses a step that precedes the step catalysed by DPYD [PMID 1512248, 6087295, 7488099, 8083224, 8221682, 9305963 and 5 more]; PNP [PMID 6087295, 7488099, 9030766, 9305963, 11278417, 12084455 and 3 more]; TYMP [PMID 718961, 6087295, 7028324, 9305963, 9693094, 11278417 and 1 more]; UCK1 [PMID 7488099, 8812458, 11278417, 11306702, 12084455, 12199906 and 1 more].
Reduced thioredoxin is consumed under control of RRM1.
Each of CMP, 2'-deoxycytosine 5'-monophosphate, uridine 5'-monophosphate is consumed under control of NT5C.
2'-deoxycytidine is consumed under control of CDA [PMID 7923172, 8001985, 8422236, 14744791, 15087440, 15689149]; DCK [PMID 1406603, 1996353, 2539852, 2542307, 2548513, 2844225 and 6 more].
UTP is consumed under control of CTPS1, ENTPD3, POLR3K, TUT4, UCK1.
orotidine 5'-phosphate is consumed under control of UMPS.
N-carbamoyl-L-aspartic acid is consumed under control of CAD.
5,6-dihydrouracil is consumed under control of DPYD [PMID 1512248, 8221682]; DPYS [PMID 8973361, 9718352].
Each of ITP, dATP, dGTP is consumed under control of UCK1.
ammonia is consumed under control of CTPS1, UPB1.
alpha-D-ribose 1-phosphate is consumed under control of UPP2.
dCTP is consumed under control of POLA1, POLA2, POLD1, POLD2, POLD3, POLD4, POLE, POLE2, POLE3, POLE4, POLG, POLG2, PRIM1, PRIM2, REV3L, UCK1.
2'-deoxyuridine is consumed under control of PNP [PMID 6087295, 9305963, 11278417, 12849978]; TK1 [PMID 9342341, 12535661, 15611477]; TK2 [PMID 1063125, 1597187, 2026611, 9342341, 9989599, 11812127 and 1 more]; TYMP [PMID 7284378]; UPP2 [PMID 6087295, 7488099, 9305963, 11278417, 12849978, 19291308].
Each of 1,4-benzoquinone, orotic acid, hydroquinone is consumed under control of DHODH.
Each of 3-ureidoisobutyric acid, N-carbamoyl-beta-alanine is consumed under control of DPYS, UPB1.
uridine is consumed under control of UCK1 [PMID 195585, 8812458, 11306702, 12199906, 14609716, 15130468]; UPP2 [PMID 7488099, 11278417, 12084455, 12849978, 19291308].
ADP is consumed under control of AK3 [PMID 11485571].
beta-alanine is consumed under control of UPB1.
dTMP is consumed under control of DTYMK, NT5C.
(S)-dihydroorotic acid is consumed under control of CAD, DHODH.
CDP is consumed under control of ENTPD3, PNPT1, RRM1.
hydrogencarbonate is consumed under control of CAD [PMID 19472, 4684686, 8619816].
cytidine is consumed under control of CDA [PMID 7923172, 8001985, 8422236, 14744791, 15087440, 15689149]; UCK1 [PMID 195585, 11306702, 12199906, 14609716, 15130468].
uracil is consumed under control of DPYD [PMID 1512248, 8083224, 8221682, 14705962]; UPP2 [PMID 6087295, 7488099, 9305963, 11278417, 12084455, 12849978].
Each of dUMP, (6R)-5,10-methylenetetrahydrofolic acid is consumed under control of TYMS.
dUTP is consumed under control of DUT [PMID 8631816, 9070952, 12799180]; ITPA, UCK1.
UDP is consumed under control of AK3, ENTPD3, ENTPD5, PNPT1, RRM1.
CTP is consumed under control of ENTPD3, POLR3K.
thymidine is consumed under control of TK1 [PMID 1063125, 2026611, 3335503, 3372530, 8340387, 15733844]; TK2 [PMID 1063125, 1597187, 2026611, 9342341, 9989599, 12535661].
thymine is consumed under control of DPYD [PMID 1512248, 8083224, 8221682, 14705962].
L-glutamine is consumed under control of CAD; CTPS1 [PMID 1296212, 3003500, 4762917, 4797019, 4822504, 5059882 and 1 more].
dTDP is consumed under control of DTYMK, ENTPD3, NME5.
dTTP is consumed under control of ENTPD3, NME5, POLA1, POLA2, POLD1, POLD2, POLD3, POLD4, POLE, POLE2, POLE3, POLE4, POLG, POLG2, PRIM1, PRIM2, REV3L, UCK1.
thioredoxin disulfide is consumed under control of TXNRD1; TXNRD2, TXNRD3 [PMID 5553404, 5671058, 10215850, 11259642, 12705894].
phosphoric acid is consumed under control of PNP, TYMP, UPP2.
5,6-dihydrothymine is consumed under control of DPYD [PMID 1512248, 8221682]; DPYS [PMID 9718352].
P(1),P(4)-bis(uridin-5'-yl) tetraphosphate is consumed under control of NUDT2.
Reduced thioredoxin is used to produce dCDP, dUDP, thioredoxin disulfide.
CMP is used to produce cytidine.
2'-deoxycytidine is used to produce 2'-deoxycytosine 5'-monophosphate, ammonia; 2'-deoxyuridine [PMID 7923172, 8001985, 8422236, 14744791, 15087440, 15689149].
UTP is used to produce CMP, CTP, L-glutamic acid, UDP, uridine 5'-monophosphate.
orotidine 5'-phosphate is used to produce uridine 5'-monophosphate.
N-carbamoyl-L-aspartic acid is used to produce (S)-dihydroorotic acid.
5,6-dihydrouracil is used to produce uracil [PMID 1260500, 1512248, 8221682]; N-carbamoyl-beta-alanine.
2'-deoxycytosine 5'-monophosphate is used to produce 2'-deoxycytidine.
ITP is used to produce CMP, IDP, uridine 5'-monophosphate.
ammonia is used to produce CTP, N-carbamoyl-beta-alanine.
dATP is used to produce CMP, dADP, uridine 5'-monophosphate.
Each of alpha-D-ribose 1-phosphate, uridine 5'-monophosphate is used to produce uridine.
dCTP is used to produce CMP, dCDP, uridine 5'-monophosphate.
2'-deoxyuridine is used to produce 2-Deoxy-D-ribose 1-phosphate, dUMP; uracil [PMID 1590793, 6087295, 7284378, 7488099, 9305963, 11278417 and 3 more].
dGTP is used to produce CMP, dGDP, uridine 5'-monophosphate.
1,4-benzoquinone is used to produce hydroquinone, orotic acid.
3-ureidoisobutyric acid is used to produce 3-aminoisobutyric acid, 5,6-dihydrothymine, ammonia.
uridine is used to produce IDP, UDP, alpha-D-ribose 1-phosphate, dADP, dCDP, dGDP, dTDP, dUDP, uridine 5'-monophosphate; uracil [PMID 7488099, 11278417, 12084455, 12849978, 19291308].
Each of orotic acid, hydroquinone is used to produce (S)-dihydroorotic acid, 1,4-benzoquinone.
ADP is used to produce UTP; adenosine 5'-monophosphate [PMID 195572, 8843353, 8955160, 9434148, 9676430, 11278936 and 1 more].
beta-alanine is used to produce N-carbamoyl-beta-alanine.
dTMP is used to produce dTDP, thymidine.
(S)-dihydroorotic acid is used to produce N-carbamoyl-L-aspartic acid, hydroquinone, orotic acid.
CDP is used to produce CMP, dCDP, thioredoxin disulfide.
hydrogencarbonate is used to produce L-glutamic acid, carbamoyl phosphate.
cytidine is used to produce CMP, IDP, UDP, ammonia, dADP, dCDP, dGDP, dTDP, dUDP; uridine [PMID 7923172, 8001985, 8422236, 14744791, 15087440, 15689149].
uracil is used to produce 5,6-dihydrouracil [PMID 1260500, 1512248, 8083224, 8221682]; uridine [PMID 7488099, 11278417, 12084455, 12849978, 19291308].
Each of dUMP, (6R)-5,10-methylenetetrahydrofolic acid is used to produce dTMP, dihydrofolic acid.
dUTP is used to produce CMP, dUDP, dUMP, uridine 5'-monophosphate.
UDP is used to produce UTP, adenosine 5'-monophosphate, dUDP, thioredoxin disulfide, uridine 5'-monophosphate.
CTP is used to produce CDP.
thymidine is used to produce dTMP.
thymine is used to produce 5,6-dihydrothymine [PMID 1260500, 1512248, 8083224, 8221682, 8615641].
L-glutamine is used to produce CTP, L-glutamic acid, carbamoyl phosphate.
dTDP is used to produce ATP, dTMP, dTTP.
dTTP is used to produce ATP, CMP, dTDP, uridine 5'-monophosphate.
thioredoxin disulfide is used to produce Reduced thioredoxin.
N-carbamoyl-beta-alanine is used to produce 5,6-dihydrouracil, ammonia, beta-alanine.
phosphoric acid is used to produce 2-Deoxy-D-ribose 1-phosphate, uracil.
5,6-dihydrothymine is used to produce 3-ureidoisobutyric acid; thymine [PMID 1512248, 8221682].
P(1),P(4)-bis(uridin-5'-yl) tetraphosphate is used to produce UTP, uridine 5'-monophosphate.
AK3 controls production of UTP; adenosine 5'-monophosphate [PMID 11485571].
CAD controls production of (S)-dihydroorotic acid, L-glutamic acid, N-carbamoyl-L-aspartic acid, carbamoyl phosphate.
CDA controls production of ammonia; 2'-deoxyuridine, uridine [PMID 7923172, 8001985, 8422236, 14744791, 15087440, 15689149].
CTPS1 controls production of CTP, L-glutamic acid.
DCK controls production of 2'-deoxycytosine 5'-monophosphate.
DHODH controls production of (S)-dihydroorotic acid, 1,4-benzoquinone, hydroquinone, orotic acid.
DPYD controls production of 5,6-dihydrothymine, 5,6-dihydrouracil [PMID 1512248, 8083224, 8221682, 14705962]; thymine, uracil [PMID 1512248, 8221682].
DPYS controls production of 3-ureidoisobutyric acid, 5,6-dihydrothymine, 5,6-dihydrouracil, N-carbamoyl-beta-alanine.
DTYMK controls production of dTDP, dTMP.
Each of DUT, ITPA controls production of dUMP.
ENTPD3 controls production of CDP, CMP, UDP, dTDP, dTMP, uridine 5'-monophosphate.
Each of ENTPD5, UMPS controls production of uridine 5'-monophosphate.
NME5 controls production of dTDP, dTTP.
NT5C controls production of 2'-deoxycytidine [PMID 11133996]; uridine [PMID 2157703, 10681516, 11083867]; cytidine; thymidine [PMID 2157703, 4291247, 10681516, 11083867].
NUDT2 controls production of UTP, uridine 5'-monophosphate.
PNP controls production of 2-Deoxy-D-ribose 1-phosphate; uracil [PMID 6087295, 9305963, 11278417, 12849978].
PNPT1 controls production of CDP, UDP.
Each of POLA1, POLA2, POLD1, POLD2, POLD3, POLD4, POLE, POLE2, POLE3, POLE4, POLG, POLG2, PRIM1, PRIM2, REV3L controls production of dCTP, dTTP.
POLR3K controls production of CTP, UTP.
RRM1 controls production of thioredoxin disulfide [PMID 14729598]; dCDP, dUDP.
Each of TK1, TK2 controls production of dTMP, dUMP.
TUT4 controls production of UTP.
Each of TXNRD1, TXNRD2, TXNRD3 controls production of Reduced thioredoxin.
TYMP controls production of 2-Deoxy-D-ribose 1-phosphate [PMID 11103787]; uracil [PMID 7284378].
TYMS controls production of dTMP, dihydrofolic acid.
UCK1 controls production of CMP, IDP, UDP, dADP, dCDP, dGDP, dTDP, dUDP, uridine 5'-monophosphate.
UPB1 controls production of 3-aminoisobutyric acid, N-carbamoyl-beta-alanine, ammonia, beta-alanine.
UPP2 controls production of 2-Deoxy-D-ribose 1-phosphate, alpha-D-ribose 1-phosphate; uridine [PMID 7488099, 11278417, 12084455, 12849978]; uracil [PMID 6087295, 7488099, 9305963, 11278417, 12084455, 12849978 and 1 more].
Reduced thioredoxin reacts with CDP, UDP.
UTP reacts with L-glutamine, ammonia, cytidine, uridine.
Each of ITP, dATP, dCTP, dGTP reacts with cytidine, uridine.
ammonia reacts with beta-alanine, carbon dioxide.
alpha-D-ribose 1-phosphate reacts with uracil.
2'-deoxyuridine reacts with phosphoric acid.
1,4-benzoquinone reacts with (S)-dihydroorotic acid.
carbon dioxide reacts with beta-alanine.
uridine reacts with dUTP [PMID 64250, 9923963, 11306702, 11494055]; dTTP, phosphoric acid.
orotic acid reacts with hydroquinone.
ADP reacts with UDP, dTDP, dTTP.
hydrogencarbonate reacts with L-glutamine.
cytidine reacts with dUTP [PMID 9923963, 11306702]; dTTP.
dUMP reacts with (6R)-5,10-methylenetetrahydrofolic acid.

Genes (47): AK3, CAD, CDA, CTPS1, DCK, DHODH, DPYD, DPYS, DTYMK, DUT, ENTPD3, ENTPD5, ITPA, NME5, NT5C, NUDT2, PNP, PNPT1, POLA1, POLA2, POLD1, POLD2, POLD3, POLD4, POLE, POLE2, POLE3, POLE4, POLG, POLG2, POLR3K, PRIM1, PRIM2, REV3L, RRM1, TK1, TK2, TUT4, TXNRD1, TXNRD2, TXNRD3, TYMP, TYMS, UCK1, UMPS, UPB1, UPP2
Small molecules (57): (6R)-5,10-methylenetetrahydrofolic acid; (S)-dihydroorotic acid; 1,4-benzoquinone; 2'-deoxycytidine; 2'-deoxycytosine 5'-monophosphate; 2'-deoxyuridine; 2-Deoxy-D-ribose 1-phosphate; 3-aminoisobutyric acid; 3-ureidoisobutyric acid; 5,6-dihydrothymine; 5,6-dihydrouracil; ADP; ATP; CDP; CMP; CTP; IDP; ITP; L-glutamic acid; L-glutamine; N-carbamoyl-L-aspartic acid; N-carbamoyl-beta-alanine; P(1),P(4)-bis(uridin-5'-yl) tetraphosphate; Reduced thioredoxin; UDP; UTP; adenosine 5'-monophosphate; alpha-D-ribose 1-phosphate; ammonia; beta-alanine; carbamoyl phosphate; carbon dioxide; cytidine; dADP; dATP; dCDP; dCTP; dGDP; dGTP; dTDP; dTMP; dTTP; dUDP; dUMP; dUTP; dihydrofolic acid; hydrogencarbonate; hydroquinone; orotic acid; orotidine 5'-phosphate; phosphoric acid; thioredoxin disulfide; thymidine; thymine; uracil; uridine; uridine 5'-monophosphate

Pathway: Pyrimidine metabolism
Linked maps: Alanine, aspartate and glutamate metabolism; Arginine and proline metabolism; Pentose phosphate pathway; Valine, leucine and isoleucine degradation; beta-Alanine metabolism